Curated chemical-gene interactions, Comparative Toxicogenomics Database
Organism: Rattus norvegicus

The compound results in decreased phosphorylation of protein:
- Ptk2 (PMID 18215454)

Compound: 2-methyl-4-isothiazolin-3-one (MeSH C011506)
